Bone Marrow Niche in B-Cell Acute Lymphoblastic Leukemia: The Role of Microenvironment from Pre-Leukemia to Overt Leukemia
The Bone Marrow Niche in B-Cell Acute Lymphoblastic Leukemia: The Role of Microenvironment from Pre-Leukemia to Overt Leukemia. Erica Dander, et al. Int J Mol Sci. 2021 May;22(9):4426. PMC8122951, F2

Leukemia-induced alterations within the B-ALL BM niche. B-ALL cells modify the BM microenvironment by cross-talking with MSCs, vascular endothelial cells, osteoblasts, and osteoclasts. Left part, from top to bottom: MSCs produce high levels of Activin A (ACTA). Activin A down modulates (green down arrow) CXCL12 production (green dots) by MSCs, promotes CXCL12-driven migration of B-ALL cells while decreasing healthy HSC migration in response to CXCL12. B-ALL blasts, through RANKL secretion, can activate osteoclasts, causing bone resorption. The interaction of B-ALL cells with MSCs through a periostin/integrin pathway induces the release (red up arrow) of CCL2 (pink dots). Upon contact, MSCs can promote chemoresistance in B-ALL cells through VCAM-1, Notch3/4, cadherins, and Galectin (Gal)3-dependent pathways. BMP4 is another TGFβ family member abundantly produced by leukemia-conditioned MSCs, which contributes to shaping the BM immune microenvironment: it can promote the generation of suppressive dendritic cells (DCs) and the polarization of M2-type macrophages. Increased microvessel density (MVD) is a typical feature of the B-ALL niche, possibly as a consequence of vascular endothelial cell-mediated neoangiogenesis in response to pro-angiogenic stimuli, including VEGF and bFGF. Central part, from top to bottom: The BM microenvironment is rich (red up arrow) in inflammatory mediators such as IL-6, IL-12, IL-1β, and TNFα, in part directly secreted by B-ALL blasts themselves. CX3CL1 (yellow dots), highly represented (red up arrow) in the B-ALL BM, can be secreted by endothelial cells stimulated by inflammatory mediators and by MSCs. Non-conventional (NC) monocytes, abundant in the PB, are possibly recruited through the CX3CR1/CX3CL1 axis into the BM and can differentiate in CD163+/CD206+ M2-type macrophages under the polarizing action of CCL2, C5a, and BMP4. Expansion of immunosuppressive granulocyte-myeloid-derived suppressor cells (G-MDSC) and Helios+ regulatory T cells (Treg) further define the B-ALL BM immune infiltrate and, by secretion of TGFβ can contribute to inhibit effector T cells, while positively impacting on angiogenesis. Right part from top to bottom: Decreased levels (blue down arrow) of PTX3 possibly contribute, by unleashing Complement cascade activation, to high C5a levels (red up arrow). CXCL1 (purple) and CXCL8 (gray dots) are abundant (red up arrow) in the B-ALL BM and can be secreted by MSCs interacting with B-ALL cells. CCL2, produced by leukemia-conditioned MSCs and by endothelial cells stimulated by inflammatory mediators, can recruit macrophages and, in concert with C5a, can induce their M2-like polarization. B-ALL cells expressing high cortactin and myosin-IIA levels can extravasate into blood vessels and disseminate in response to chemotactic stimuli to generate extramedullary metastases. MSCs further support B-ALL cells by transferring mitochondria by means of tunneling microtubes (TNT). Created with BioRender.com (accessed on 23 March 21).

Automatic matches of the figure's words to Homo sapiens gene names (unchecked): MSC, CXCL12, VCAM1, NOTCH4, NOTCH3, BMP4, CXCR4, MVD, CD163, CX3CL1, CCR2, CX3CR1, PTX3, CCL2
Automatic matches of the figure's words to Mus musculus gene names (unchecked): Msc, Cxcl12, Notch4, Notch3, Bmp4, Cxcr4, Mvd, Cd163, Cx3cl1, Ccr2, Cx3cr1, Ptx3, Ccl2
